Entamoebiasis
Organism: Homo sapiens
Source: DisGeNet, disease

Members (6):
IFNG, IL10, IL1B, IL2, IL5, IL6